Pathway figure: Cell-specific production of eicosanoids in the tumor microenvironment
Paper: Eicosanoids in Cancer: New Roles in Immunoregulation. Amber M. Johnson, et al. Front Pharmacol. 2020;11:595498. PMC7751756, F2
Text mining of the figure suggests these Homo sapiens genes: PTGDS, HPGDS, LTC4S, ALOX5, PLA2G4A, KAT5, PTGS1

Caption: Cell-specific production of eicosanoids in the tumor microenvironment. Solid tumors consist of cancer cells (transformed epithelial cells) in close contact with a non-transformed cells of the tumor microenvironment. These include inflammatory cells (neutrophils, macrophages, eosinophils and dendritic cells) as well as cells of the adaptive immune system (T cells and B cells). Individual cell types in the tumor microenvironment produce distinct panels of eicosanoid as a consequence of cell-specific expression of enzymes in this pathway. Some eicosanoids are produced by multiple cell types, such as PGE2 which can be produced by cancer cells, macrophages and neutrophils.
